Caption: Note: The numbers in the brackets indicate gene numbers.
Paper: Genome-Scale Transcriptome Analysis of the Desert Shrub Artemisia sphaerocephala. Lijing Zhang, et al. PLoS One. 2016;11(4):e0154300. PMC4846011, F6
Pathway figure: Genome-Scale Transcriptome Analysis of the Desert Shrub Artemisia sphaerocephala
